H2-Oa (MGI:MGI:95924)
GO-CAM causal activity model. Organism: Mus musculus.

Annotated activities:
- H2-Oa acts causally upstream of or within antigen processing and presentation of exogenous peptide antigen via MHC class II [mutant phenotype: PMID 9492004]
- H2-Oa acts causally upstream of or within regulation of T cell differentiation [mutant phenotype: PMID 11069069]
- H2-Oa acts causally upstream of or within antigen processing and presentation [mutant phenotype: PMID 11069069]